MNXR119854: reaction in the MetaNetX namespace

Reaction: notoamide T (MNXM1100500) = notoamide S (MNXM1100576)
Not balanced or not checked.

The same reaction in each source database:
- MetaCyc RXN-16106: notoamide S => notoamide T
- ModelSEED rxn42609: notoamide S = 2 H+ + notoamide T
